EC 1.14.12.4: 3-hydroxy-2-methylpyridinecarboxylate dioxygenase (BRENDA)
Class: Oxidoreductases > Acting on paired donors, with incorporation or reduction of molecular oxygen > With NADH or NADPH as one donor, and incorporation of two atoms of oxygen into the other donor
MetaCyc pathways: vitamin B6 degradation I